Pathway figure: Identifying a Polymorphic ‘Switch’ That Influences miRNAs' Regulation of a Myasthenia Gravis Risk Pathway
Paper: Identifying a Polymorphic ‘Switch’ That Influences miRNAs' Regulation of a Myasthenia Gravis Risk Pathway. Lili Yang, et al. PLoS One. 2014;9(8):e104827. PMC4130595, F2

Caption: Proteins or complexes encoded by MG risk genes are indicated in yellow background, while those in red character represent that their encoding genes are the miRNA-target genes with miRSNPs in their 3′UTR regions. Four important genes (IGF1R, IGF1, RAS, and BCL2) are MG risk genes and meanwhile contain the miRSNPs, and are indicated in red character and yellow background.
